gckr (ZFIN:ZDB-GENE-110411-248)
GO-CAM causal activity model. Organism: Danio rerio.

Annotated activities:
- gckr acts causally upstream of or within glucose homeostasis [mutant phenotype: PMID 26963759]
- gckr acts causally upstream of or within endocrine pancreas development [mutant phenotype: PMID 26963759]
- gckr acts causally upstream of or within pancreas regeneration [mutant phenotype: PMID 26963759]